Reaction: Menaquinol 8 (MNXM1368769) + fumarate (MNXM737340) = MK-8 (MNXM1370053) + succinate (MNXM25)
Mass and charge balanced.

The same reaction in each source database:
- BiGG: Menaquinone 8 + Succinate = Fumarate + Menaquinol 8

Names: Fumarate reductase

Source identifiers: BiGG FRD2
MetaNetX MNXR198970
